Data on one enzyme class from the literature (BRENDA)
Reaction: UDP-glucose + pyridoxine = UDP + 5'-O-beta-D-glucosylpyridoxine
Natural substrates and products in Pisum sativum: UDPglucose + pyridoxine -> UDP + 5'-O-beta-D-glucosylpyridoxine [Tadera 1982]
Substrates and products in Pisum sativum: UDPglucose + 4'-deoxypyridoxine -> UDP + 5'-O-beta-D-glucosyl-4'-deoxypyridoxine [Tadera 1982]; UDPglucose + pyridoxamine -> UDP + 5'-O-beta-D-glucosylpyridoxamine [Tadera 1982]; UDPglucose + pyridoxine -> UDP + 5'-O-beta-D-glucosylpyridoxine (high specificity for UDPglucose) [Tadera 1982]
Metals and ions in Pisum sativum: Mg2+ (required, Km: 1.0 mM) [Tadera 1982]; Mn2+ (can replace Mg2+, 40% as effective as Mg2+) [Tadera 1982]
Inhibitors (-) in Pisum sativum: 4'-deoxypyridoxine (competitive inhibitor of pyridoxamine and pyridoxine glucosylation) [Tadera 1982]; pyridoxamine (competitive inhibitor of pyridoxine glucosylation) [Tadera 1982]; pyridoxine (competitive inhibitor of pyridoxamine glucosylation) [Tadera 1982]
KM in Pisum sativum: 0.25 mM for pyridoxine [Tadera 1982]; 0.26 mM for pyridoxamine [Tadera 1982]; 0.67 mM for UDPglucose (cosubstrate pyridoxine) [Tadera 1982]
Source tissue in Pisum sativum: seedling [Tadera 1982]
pH optimum in Pisum sativum: 7.8-8.8 (pyridoxine + UDPglucose) [Tadera 1982]
pH range in Pisum sativum: 7-9.5 (about 50% of maximum activity at pH 7 and 9.5) [Tadera 1982]
Temperature optimum in Pisum sativum: 30 °C (assay at) [Tadera 1982]

Enzyme: EC 2.4.1.160: pyridoxine 5'-O-beta-D-glucosyltransferase.
Class: Transferases > Glycosyltransferases > Hexosyltransferases
Synonyms: glucosyltransferase, uridine diphosphoglucose-pyridoxine 5'-beta-, UDP-glucose-pyridoxine glucosyltransferase, UDP-glucose:pyridoxine 5'-O-beta-glucosyltransferase
Protein in Pisum sativum: podded pea, L. cv. Kinusaya [Tadera 1982]

References:
[Tadera 1982] Tadera, K.; Yagi, F.; Kobayashi, A. Specificity of a particulate glucosyltransferase in seedlings of Pisum sativum L. which catalyzes the formation of 5-O-(beta-D-glucopyranosyl)pyridoxine (1982), J. Nutr. Sci. Vitaminol., 28, 359-366.